Arginine GlcNAcylation of TNFR1A and TRADD by enteropathogenic E.coli protein NleB1 inhibits assembly of the oligomeric TNFRSF1A/TNFR1 complex, thereby disrupting TNF signaling (Human and enteropathogenic E.coli).
GO-CAM causal activity model. Organism: Homo sapiens, Escherichia coli O127:H6 str. E2348/69.

Activities in causal order:
1. cytokine activity, enabled by TNF [direct assay: PMID 16284179]
   input: TNFRSF1A [PMID 16284179]
   occurs in: extracellular region [PMID 6392892]
   part of: tumor necrosis factor-mediated signaling pathway [PMID 16284179]
   directly positively regulates (+) step 3 (TNFRSF1A tumor necrosis factor receptor activity) [direct assay: PMID 16284179]

2. protein-arginine N-acetylglucosaminyltransferase activity, enabled by nleB1 [direct assay: PMID 30979585]
   input: TNFRSF1A [PMID 30979585]
   occurs in: host cell cytoplasm [PMID 32432056]
   part of: symbiont-mediated perturbation of host programmed cell death [PMID 30979585]
   directly negatively regulates (-) step 3 (TNFRSF1A tumor necrosis factor receptor activity) [direct assay: PMID 30979585]

3. tumor necrosis factor receptor activity, enabled by TNFRSF1A [direct assay: PMID 41922760]
   occurs in: plasma membrane [PMID 31937565]
   part of: tumor necrosis factor-mediated signaling pathway [PMID 41922760]
   directly positively regulates (+) step 5 (TRADD signaling adaptor activity) [direct assay: PMID 41922760]

4. protein-arginine N-acetylglucosaminyltransferase activity, enabled by nleB1 [direct assay: PMID 30979585]
   input: TRADD [PMID 32432056]
   occurs in: host cell cytoplasm [PMID 32432056]
   part of: symbiont-mediated perturbation of host programmed cell death [PMID 30979585]
   directly negatively regulates (-) step 5 (TRADD signaling adaptor activity) [direct assay: PMID 30979585]

5. signaling adaptor activity, enabled by TRADD (part of tumor necrosis factor receptor superfamily complex) [direct assay: PMID 41922760]
   input: TNFRSF1A [PMID 41922760]; RIPK1 [PMID 41922760]
   occurs in: cytoplasmic side of plasma membrane [PMID 7758105]
   part of: tumor necrosis factor-mediated signaling pathway [PMID 41922760]

Gene products: RIPK1, TNF, TNFRSF1A, TRADD, nleB1